LRPPRC: pathway-derived functional interactions
Reactome functional interaction network. Organism: Homo sapiens.

LRPPRC acts on [activation] GRB2, PTPN11, SHC1, STAT3.
LRPPRC inhibits (-) [inhibition] PNPT1, SUPV3L1.
LRPPRC is acted on by [expression control] HDAC2, RAD21, SMARCC1, TCF12.
LRPPRC is functionally linked, without direction, to [same complex, shared input] JAK1, JAK2.
LRPPRC is functionally linked, without direction, to [same complex] CSK, IL6R, SLIRP.